Organism: Homo sapiens
Source: Matrisome, locational category of intercellular communication
Parent category: cell surface

Members (6):
, GPC1, GPC2, GPC3, GPC4, GPC5

Category: glypican